A Schematic model of the biological function of tumor-induced MDSCs during the tumor invasion-metastasis cascade in NPC
COX-2 promotes metastasis in nasopharyngeal carcinoma by mediating interactions between cancer cells and myeloid-derived suppressor cells. Ze-Lei Li, et al. Oncoimmunology. 2015 Nov;4(11):e1044712. PMC4590030, F8

A Schematic model of the biological function of tumor-induced MDSCs during the tumor invasion-metastasis cascade in NPC. COX-2 is highly expressed in NPC cells, which promote the expansion of MDSCs with a suppressive function on T cells through inducing the cytokine secretion including IL-6 and GM-CSF, whereas the MDSCs home to tumor tissues and promote the EMT of tumor cells via cell-to-cell contact to produce TGFβ and NO through upregulation of the expression of COX-2 and activation of the β-catenin/TCF4 pathway in NPC cells.

Possible Homo sapiens genes, matched automatically to the figure's text: CSF2, IL6, TGFB1, TGFB2, TGFB3, TCF4, TCF7L2, ITK, SLC22A3, CDH1, FZR1, SNAI1
